One subsystem of Curated model of A. baumannii AB5075 (BioModels MODEL2406250009), a genome-scale metabolic model of Acinetobacter baumannii AB5075: 20 reactions and 26 genes.
The model assigns no subsystems; reactions are grouped by the KEGG pathway of their KEGG reaction, so a group may be only a fragment of its pathway.

reaction | equation | compartment | EC | gene rule | PMID
3-deoxy-D-arabino-heptulosonate 7-phosphate synthetase | D-Erythrose 4-phosphate + H2O + Phosphoenolpyruvate -> 2-Dehydro-3-deoxy-D-arabino-heptonate 7-phosphate + Phosphate | cytosol | 2.5.1.54 | ABUW_1816 or ABUW_2170 | -
3-dehydroquinate synthase | 2-Dehydro-3-deoxy-D-arabino-heptonate 7-phosphate -> 3-Dehydroquinate + Phosphate | cytosol | 4.2.3.4 | ABUW_0296 | -
3-dehydroquinate dehydratase, irreversible | 3-Dehydroquinate -> 3-Dehydroshikimate + H2O | cytosol | 4.2.1.10 | ABUW_1698 or ABUW_1840 | -
Shikimate dehydrogenase | 3-Dehydroshikimate + H+ + NADPH <-> NADP+ + Shikimate | cytosol | 1.1.1.282, 1.1.1.25 | ABUW_0376 | -
Shikimate kinase | ATP + Shikimate -> ADP + H+ + Shikimate 5-phosphate | cytosol | 2.7.1.71 | ABUW_0295 | -
3-phosphoshikimate 1-carboxyvinyltransferase | Phosphoenolpyruvate + Shikimate 5-phosphate <-> 5-O-(1-Carboxyvinyl)-3-phosphoshikimate + Phosphate | cytosol | 2.5.1.19 | ABUW_1366 | -
Chorismate synthase | 5-O-(1-Carboxyvinyl)-3-phosphoshikimate -> Chorismate + Phosphate | cytosol | 4.2.3.5 | ABUW_2136 | -
Anthranilate synthase | Chorismate + L-Glutamine -> Anthranilate + L-Glutamate + H+ + Pyruvate | cytosol | 4.1.3.27 | ABUW_1361 or ABUW_1204 or (ABUW_1204 and ABUW_3603) | -
Anthranilate phosphoribosyltransferase | Anthranilate + 5-Phospho-alpha-D-ribose 1-diphosphate -> Diphosphate + N-(5-Phospho-D-ribosyl)anthranilate | cytosol | 2.4.2.18 | ABUW_1201 or ABUW_1361 | -
Phosphoribosylanthranilate isomerase (irreversible) | N-(5-Phospho-D-ribosyl)anthranilate -> 1-(2-Carboxyphenylamino)-1-deoxy-D-ribulose 5-phosphate | cytosol | 5.3.1.24 | ABUW_0616 | -
Indole-3-glycerol-phosphate synthase | 1-(2-Carboxyphenylamino)-1-deoxy-D-ribulose 5-phosphate + H+ -> C'-(3-Indolyl)-glycerol 3-phosphate + CO2 + H2O | cytosol | 4.1.1.48 | ABUW_1200 | -
Tryptophan synthase (indoleglycerol phosphate) | C'-(3-Indolyl)-glycerol 3-phosphate + L-Serine -> Glyceraldehyde 3-phosphate + H2O + L-Tryptophan | cytosol | 4.2.1.20 | ABUW_2138 or ABUW_0617 or ABUW_0622 or (ABUW_0617 and ABUW_0622) | -
Tryptophan synthase (indoleglycerol phosphate) | C'-(3-Indolyl)-glycerol 3-phosphate -> Glyceraldehyde 3-phosphate + Indole | cytosol | 4.2.1.20, 4.1.2.8 | ABUW_0622 or ABUW_2138 | -
Tryptophan synthase (indole) | Indole + L-Serine -> H2O + L-Tryptophan | cytosol | 4.2.1.20, 4.2.1.122 | ABUW_0617 or ABUW_2138 | -
Phenylalanine transaminase | 2-Oxoglutarate + L-Phenylalanine <-> L-Glutamate + Phenylpyruvate | cytosol | 2.6.1.9, 2.6.1.1, 2.6.1.5, 2.6.1.57 | ABUW_3680 or ABUW_1043 or ABUW_0202 or ABUW_0110 or ABUW_0587 or ABUW_1715 or ABUW_3810 | -
Tyrosine transaminase | 2-Oxoglutarate + L-Tyrosine <-> 3-(4-Hydroxyphenyl)pyruvate + L-Glutamate | cytosol | 2.6.1.1, 2.6.1.5, 2.6.1.57, 2.6.1.9 | ABUW_1715 or ABUW_0202 or ABUW_0110 or ABUW_1043 or ABUW_3810 | -
Chorismate mutase | Chorismate -> Prephenate | cytosol | 5.4.99.5 | ABUW_1365 | -
Prephenate dehydrogenase | NAD+ + Prephenate -> 3-(4-Hydroxyphenyl)pyruvate + CO2 + NADH | cytosol | 1.3.1.12 | ABUW_1366 | -
Prephenate dehydratase | H+ + Prephenate -> CO2 + H2O + Phenylpyruvate | cytosol | 4.2.1.91, 4.2.1.51 | ABUW_1365 | -
Quinate dehydrogenase | NAD+ + Quinate <-> 3-Dehydroquinate + 2 H+ + NADH | cytosol | 1.1.1.282, 1.1.1.24 | - | -

Subsystem: Phenylalanine, tyrosine and tryptophan biosynthesis